ASNS (Homo sapiens): relations recorded in KEGG
The pairs below are inferred automatically from reactions and complexes. Any citations are for those, not for the pair itself.

ASNS catalyses a step that follows the step catalysed by AACS; AARS2; ADPRM; AK3; AOC1; CARNS1; CARS2; DARS1; ENTPD3; FARSA; FHIT; GARS1; GMPR; GMPR2; HARS2; IARS1; IARS2; KARS1; KYAT3; LARS2; MARS1; NARS1; NUDT12; NUDT2; NUDT5.
ASNS catalyses a step that follows the step catalysed by NUDT9; PARS2; PDE10A; PDE11A; PDE1A; PDE1B; PDE1C; PDE2A; PDE3A; PDE3B; PDE4A; PDE4B; PDE4C; PDE4D; PDE5A; PDE6A; PDE6B; PDE6C; PDE6D; PDE6G; PDE6H; PDE7A; PDE7B; PDE8A; PDE8B.
ASNS catalyses a step that follows the step catalysed by PDE9A; RARS1; RARS2; SARS1; SARS2; TARS2; VARS1; WARS2; YARS2.
ASNS catalyses a step that precedes the step catalysed by CARNS1; DARS1 [PMID 2564390, 8188258]; NARS1 [PMID 2564390, 9421509].